Regulog: ManR - Bacillales
Species: Bacillales
Database: RegPrecise 3
Biological process: Mannose utilization
Effector: ManP, mannose-specific enzyme IIBCA PTS component; HPr, phosphocarrier protein
Regulator family: BglG
Regulator type: Transcription factor
Regulation mode: activator
Genomes: Bacillus subtilis subsp. subtilis str. 168 (3 genes); Bacillus licheniformis DSM 13 (2 genes); Bacillus amyloliquefaciens FZB42 (3 genes)
Most common sites: TTTTTCCGGAAGCTTCGGTAAAA, TATTACCGGAACCTATGGTAAAA, TTTTTCCGGAGCCTGCGGTAAAA, TTTTTCCGGAACCTGCGGTAAAA, TATTTCCGGAACTTATGGTAAAA

Regulated gene orthologs, most conserved first:
- manP (PTS system, mannose-specific IIB component (EC 2.7.1.69) / PTS system, mannose-specific IIC component (EC 2.7.1.69) / PTS system, mannose-specific IIA component (EC 2.7.1.69)): 3 of 3 genomes (BSU12010, BLi02108, RBAM_024200)
- manA (Mannose-6-phosphate isomerase (EC 5.3.1.8)): 3 of 3 genomes (BSU12020, BLi02107, RBAM_024190)
- manR (transcriptional antiterminator): 2 of 3 genomes (BSU12000, RBAM_024210)
